Organism: Homo sapiens

Steps in order:

Step 1. BACH1 gene produces BACH1
The BACH1 gene produces the transcription regulator protein BACH1 which contains 736 amino acids and is 88% identical to its mouse homolog. It contains basic leucine zipper and BTB-zinc finger domains (which are directly involved in DNA binding for transcription regulation) (Blouin et al, 1999).
The let-7 microRNA (miRNA) plays important roles in human liver development and diseases such as hepatocellular carcinoma, liver fibrosis and hepatitis wherein oxidative stress accelerates the progression of these diseases. It directly acts on the 3'-UTR of BACH1 and negatively regulates expression of this protein, and thereby up-regulates heme oxygenase (HMOX1) gene expression (Hou et al, 2012).
miR-155 is one of the TNFα-inducible endothelial microRNAs that bind to the BACH1 mRNA. Increased HMOX1 expression in endothelial cells by TNFα results from miR-155-induced repression of BACH1 rather than direct induction of HMOX1 via NF-κB. miR-155 is cytoprotective during inflammation by elevating HMOX1 expression in endothelial cells (Pulkkinen et al, 2011).
The microRNA miR‐196 directly acts on the 3′‐UTR of BACH1 messenger RNA and translationally represses the expression of this protein, and up‐regulates HMOX1 (Hou et al, 2010).
Equation: BACH1 gene (GRIK1-AS2) [nucleoplasm] => BACH1 [cytosol]
Inhibitors (-): let-7 microRNA [cytosol] | miR-196 (MIR196A1) [cytosol] | MIR155 [cytosol]
Where:
  let-7 microRNA = any of let-7b (MIRLET7B), let-7c (MIRLET7C), miR-98 (MIR98)
Evidence (PubMed): 9544839
Followed by: step 2

Step 2. BACH1 localizes to the nucleus
Transcription regulator protein BACH1 is functional in the nucleus so it is implied that it localizes there after translation (Blouin et al, 1995).
Equation: BACH1 [cytosol] => BACH1 [nucleoplasm]
Evidence (PubMed): 9544839
Followed by: step 7, step 3

Step 3. BACH1 binds MAFK
Members of the small Maf family (MAFK, MAFF, and MAFG) can function as transcriptional activators or repressors, depending on the dimer compositions of their DNA binding forms. Transcription regulator protein BACH1 is a heterodimerization partner of MAFK (Oyake et al, 1996).
Equation: BACH1 + MAFK => BACH1:MAFK
Location: nucleoplasm
Where:
  BACH1:MAFK = complex of BACH1, MAFK
Evidence (PubMed): 8887638
Followed by: step 4
Leads on, in another pathway, to: HMOX1 gene produces HMOX1 dimer; Hemes bind to BACH1:MAFK

Step 4. FBXL17 binds BACH1:MAFK
The leucine-rich repeat family of F-box proteins (FBXLs) function as adapter for the SKP1-CUL1-F-box protein (SCF) E3 ubiquitin ligase. FBXL17 is a regulator of the nuclear factor erythroid 2-related factor 2 (NFE2L2) oxidative stress pathway. By binding to the transcriptional repressor/regulator protein BACH1 it controls the transcription of the NFE2L2 target heme oxygenase 1 (HMOX1) via turnover of BACH1 in the absence or presence of extrinsic oxidative stress (Tan et al, 2013).
Equation: BACH1:MAFK + FBXL17 => BACH1:FBXL17 + MAFK
Location: nucleoplasm
Where:
  BACH1:FBXL17 = complex of FBXL17, BACH1
Evidence (PubMed): 24035498
Followed by: step 5
Leads on, in another pathway, to: AcK-NFE2L2 and MAFK bind the GSTA1 gene; NFE2L2 and MAFK bind the HMOX1 gene; AcK-NFE2L2, CHD6 and MAFK bind NQO1 gene

Step 5. BACH1:FBXL17 binds SCF(SKP2) complex
The leucine-rich repeat family of F-box proteins (FBXLs) function as adapter for the SKP1-CUL1-F-box protein (SCF) E3 ubiquitin ligase. FBXL17 is a regulator of the nuclear factor erythroid 2-related factor 2 (NFE2L2) oxidative stress pathway. By binding to the transcriptional repressor/regulator protein BACH1 it controls the transcription of the NFE2L2 target heme oxygenase 1 (HMOX1) via turnover of BACH1 in the absence or presence of extrinsic oxidative stress (Tan et al, 2013).
Equation: SCF (SKP2) complex + BACH1:FBXL17 => BACH1:FBXL17:SCF (SKP2)
Location: nucleoplasm
Where:
  SCF (SKP2) complex = complex of Skp1, CUL1, SKP2, RBX1
  BACH1:FBXL17:SCF (SKP2) = complex of SCF (SKP2) complex, BACH1:FBXL17
Evidence (PubMed): 24035498
Followed by: step 6

Step 6. BACH1 gets ubiquitinated
The leucine-rich repeat family of F-box proteins (FBXLs) function as adapter for the SKP1-CUL1-F-box protein (SCF) E3 ubiquitin ligase. FBXL17 is a regulator of the nuclear factor erythroid 2-related factor 2 (NFE2L2) oxidative stress pathway. By binding to the transcriptional repressor/regulator protein BACH1 it controls the transcription of the NFE2L2 target heme oxygenase 1 (HMOX1) via turnover of BACH1 in the absence or presence of extrinsic oxidative stress (Tan et al, 2013).
Equation: BACH1:FBXL17:SCF (SKP2) + 3 Ubiquitin => SCF (SKP2) complex + FBXL17 + PolyUb-BACH1
Location: nucleoplasm
Catalysed by: BACH1:FBXL17:SCF (SKP2), ubiquitin protein ligase activity (EC 2.3.2.-)
Where:
  Ubiquitin = any of RPS27A(1-76), UBA52(1-76), UBB(1-76), UBB(77-152), UBB(153-228), UBC(1-76), UBC(77-152), UBC(153-228), UBC(229-304), UBC(305-380), UBC(381-456), UBC(457-532), UBC(533-608), UBC(609-684)
  PolyUb-BACH1: with ubiquitinylated lysine
Evidence (PubMed): 24035498

Step 7. BACH1 is phosphorylated at tyrosine 483
BACH1 is phosphorylated by an unknown kinase within 1-2 hours of antioxidant treatment, prompting its nuclear export (Ishikawa et al, 2005; Kaspar and Jaiswal, 2010).
Equation: BACH1 + ATP => ADP + p-Y483 BACH1
Location: nucleoplasm
Catalysed by: unknown kinase, protein tyrosine kinase activity (EC 2.7.10.2)
Where:
  p-Y483 BACH1: with O4'-phospho-L-tyrosine at 483
Evidence (PubMed): 19897490, 15855052
Followed by: step 8

Step 8. BACH1 gets shuttled out of the nucleus
Transcription regulator protein BACH1, the negative regulator of nuclear factor erythroid 2-related factor 2 (NFE2L2), competes with NFE2L2 for binding to antioxidant response elements (ARE). Redox regulation of BACH1 is an alternative mechanism to induce multiple ARE-governed genes. BACH1 exits the nucleus within 1–2 h upon antioxidant treatment, mediated via tyrosine-483 phosphorylation by an unknown kinase (Ishikawa et al, 2005; Kaspar and Jaiswal, 2010).
Equation: p-Y483 BACH1 [nucleoplasm] => p-Y483 BACH1 [cytosol]
Positive regulators: ROS [nucleoplasm]
Where:
  ROS = reactive oxygen species
Evidence (PubMed): 19897490, 15855052

Genes (17): BACH1, CUL1, FBXL17, GRIK1-AS2, MAFK, MIR155, MIR196A1, MIR98, MIRLET7B, MIRLET7C, RBX1, RPS27A, SKP1, SKP2, UBA52, UBB, UBC

Name of the pathway: Regulation of BACH1 activity
Reactome R-HSA-9708530; GO: regulation of DNA-templated transcription (GO:0006355)

Part of: KEAP1-NFE2L2 pathway

The transcription factor BTB and CNC homology 1 (BACH1) is widely expressed in most mammalian tissues and functions primarily as a transcriptional suppressor by heterodimerizing with small Maf proteins and binding to Maf recognition elements in the promoters of targeted genes. It has a key regulatory role in the production of reactive oxygen species (ROS), cell cycle, heme homeostasis, hematopoiesis, and immunity and has been shown to suppress ischemic angiogenesis and promote breast cancer metastasis (Zhang et al, 2018; Okada et al, 2010).
Evidence (PubMed): 20501657, 30370001